MNXR153423: enterobacterial common antigen (x4) core oligosaccharide lipid A transport (periplasm to extracellular)

Reaction: (enterobacterial common antigen)x4 core oligosaccharide lipid A [side 1] = (enterobacterial common antigen)x4 core oligosaccharide lipid A [side 2]
Mass and charge balanced. Transport between compartments.
Compounds:
- (enterobacterial common antigen)x4 core oligosaccharide lipid A (MNXM741411; seedM:cpd15457), C234H389N11O134P4*, charge -13, SMILES [*]O[C@@H]1[C@@H](O)[C@@H](O[C@H]2[C@H](O)[C@H](NC(C)=O)[C@H](O[C@H]3[C@H](O)[C@@H](NC(C)=O)[C@@H](O[C@@H]4[C@@H](O)[C@@H](O[C@H]5[C@H](O)[C@H](NC(C)=O)[C@H](O[C@H]6[C@H](O)[C@@H](NC(C)=O)[C@@H](O[C@@H]7[C@@H](O)[C@@H](O[C@H]8[C@H](O)[C@H](NC(C)=O)[C@H](O[C@H]9[C@H](O)[C@@H](NC(C)=O)[C@@H](OC[C@H](O)[C@H]%10O[C@H](OC[C@H]%11O[C@H](O[C@H]%12[C@@H](O[C@@H]%13[C@@H](O)[C@@H](O[C@@H]%14[C@H](O)[C@H](O[C@@H]%15[C@H](O)[C@@H](O[C@H]%16[C@@H]([C@H](O)CO)O[C@@](OC[C@H]%17O[C@@H](OC[C@H]%18O[C@H](OP(=O)([O-])[O-])[C@H](NC(=O)C[C@H](O)CCCCCCCCCCC)[C@@H](OC(=O)C[C@H](O)CCCCCCCCCCC)[C@@H]%18O)[C@H](NC(=O)C[C@@H](CCCCCCCCCCC)OC(=O)CCCCCCCCCCC)[C@@H](OC(=O)C[C@@H](CCCCCCCCCCC)OC(=O)CCCCCCCCCCCCC)[C@@H]%17OP(=O)([O-])[O-])(C(=O)[O-])C[C@H]%16O[C@]%16(C(=O)[O-])C[C@@H](O)[C@@H](O)[C@@H]([C@H](O)CO)O%16)O[C@H]([C@@H](O)CO)[C@H]%15OP(=O)([O-])[O-])O[C@H]([C@H](O)CO[C@H]%15O[C@H]([C@@H](O)CO)[C@@H](O)[C@H](O)[C@@H]%15O)[C@H]%14OP(=O)([O-])[O-])O[C@H](CO[C@H]%14O[C@H](CO)[C@H](O)[C@H](O)[C@H]%14O)[C@H]%13O)O[C@H](CO)[C@@H](O)[C@@H]%12O)[C@H](O)[C@@H](O)[C@@H]%11O)[C@@H](O)[C@@H](O)[C@@H]%10O)O[C@H]9CO)O[C@@H]8C(=O)[O-])O[C@H](C)[C@@H]7NC(C)=O)O[C@@H]6CO)O[C@@H]5C(=O)[O-])O[C@H](C)[C@@H]4NC(C)=O)O[C@@H]3CO)O[C@@H]2C(=O)[O-])O[C@H](C)[C@@H]1NC(C)=O

The same reaction in each source database:
- ModelSEED rxn08406 (enterobacterial common antigen (x4) core oligosaccharide lipid A transport (periplasm to extracellular); ECA4COLIPAtex; enterobacterial common antigen (x4) core oligosaccharide lipid A transport): (enterobacterial common antigen)x4 core oligosaccharide lipid A [outside] = (enterobacterial common antigen)x4 core oligosaccharide lipid A [inside]
